EC 1.8.4.2: protein-disulfide reductase (glutathione) (BRENDA) (part 2 of 4)
Reaction: 2 glutathione +

Protein in Homo sapiens: studied in [Varandani 1989, Varandani 1978, Morris 1988, Morin 1983, Varandani 1974b, Biaglow 2000, Frickel 2004]; macrophage migration inhibitory factor is a cytokine and pituitary hormone [Kleemann 2000]; COA6 (Q5JTJ3) [Soma 2019]
Reaction and mechanism in Homo sapiens: 2 glutathione + protein-disulfide = glutathione-disulfide + protein-dithiol (random and allosteric mechanism via multiple distinct reaction sites) [Varandani 1978]; 2 glutathione + protein-disulfide = glutathione-disulfide + protein-dithiol (insulin inducible) [Morin 1983]; 2 glutathione + protein-disulfide = glutathione-disulfide + protein-dithiol (C-X-X-C motif in active site for disulfide bonding, either oxidizing, reducing and isomerising activity) [Kleemann 2000]
Natural substrates and products in Homo sapiens: GSH + protein disulfide -> GSSG + protein-dithiol (physiological function) [Varandani 1989]; GSH + protein disulfide -> GSSG + protein-dithiol (reductive degradation and assembly of proteins) [Varandani 1989]; GSH + protein disulfide -> GSSG + protein-dithiol (modulation of enzymatic activity from latent to active form and vice versa) [Varandani 1989]; GSH + protein disulfide -> GSSG + protein-dithiol (feedback control via insulin in the liver) [Varandani 1989, Morris 1988]; GSH + protein disulfide -> GSSG + protein-dithiol [Morin 1983, Biaglow 2000]; 2 glutathione + COX2-disulfide -> glutathione-disulfide + COX2-dithiol [Soma 2019]; 2 glutathione + protein-disulfide -> glutathione-disulfide + protein-dithiol [Soma 2019]; 2 glutathione + SCO1-disulfide -> glutathione-disulfide + SCO1-dithiol [Soma 2019]; COA6 interacts with COX2 and SCO proteins in vivo [Soma 2019]
Substrates and products in Homo sapiens: 2,3-dimercaptopropanol + protein disulfide -> 2,3-dimercaptopropanol disulfide + protein-dithiol [Varandani 1989]; cysteamine + protein disulfide -> ? [Varandani 1989]; dihydrolipoic acid + protein disulfide -> ? [Varandani 1989]; GSH + insulin -> GSSG + reduced insulin chain A and B (proinsulin) [Varandani 1989, Varandani 1978]; GSH + oxytoxin -> ? [Varandani 1989, Varandani 1978]; GSH + protein disulfide -> GSSG + protein-dithiol [Varandani 1989, Varandani 1978, Morris 1988, Varandani 1974b]; GSH + vasopressin -> ? [Varandani 1989, Varandani 1978]; the two activities, cleavage and formation of protein-disulfide bonds, present alternate activities of the same enzyme [Varandani 1989, Varandani 1978]; immunoglobulin IgM and IgG [Varandani 1989, Varandani 1978]; scrambled lysozyme [Varandani 1989, Varandani 1978]; thiol:protein-disulfide oxidoreductase EC 1.8.4.2 and thiol:protein-disulfide isomerase EC 5.3.4.1 are immunological identical [Varandani 1989, Varandani 1978]; enzyme also catalyzes reactivation and folding of protein containing incorrectly paired disulfide bond, e.g.: scrambled ribonuclease [Varandani 1989, Varandani 1978]; scrambled trypsin inhibitor and proinsulin [Varandani 1978]; GSH + insulin -> GSSG + reduced insulin chain A and B [Morris 1988, Morin 1983, Varandani 1974b, Kleemann 2000]; alpha-lipoate + protein disulfide -> ? [Biaglow 2000]; cysteamine + protein disulfide -> ? (low activity) [Biaglow 2000]; dithiothreitol + protein disulfide -> ? (low activity) [Biaglow 2000]; hydroxyethyl disulfide + protein disulfide -> ? [Biaglow 2000]; multifunctional enzyme that efficiently catalyzes disulfide reduction, disulfide isomerization, and dithiol oxidation; products: (not stated) [Frickel 2004]; at least in vitro SCO1 is the dominant interacting partner of COA6 compared to SCO2. H3 and C-terminal residues of COA6 are critical for its interaction with SCO1 [Soma 2019]
Metals and ions in Homo sapiens: Cu2+ (human COA6 binds Cu with high affinity in vitro) [Soma 2019]
Activators (+) in Homo sapiens: Chelating agents (e.g. EDTA, EGTA, 8-hydroxyquinoline, 1,10-phenanthroline, activation) [Varandani 1989]; EDTA (and other chelating agents activate) [Varandani 1989]; overview [Varandani 1989]; phosphatidylethanolamine (activates at low concentration) [Varandani 1989, Morris 1988]; cysteine disulfide (cysteine residues in the redox active catalytic center are essential for conformation stability) [Kleemann 2000]
Inhibitors (-) in Homo sapiens: Aprotinin [Varandani 1989]; bacitracin [Varandani 1989]; Ca2+ (slight) [Varandani 1989]; Cu2+ [Varandani 1989]; Hg2+ [Varandani 1989]; lysolecithin [Varandani 1989, Varandani 1978]; overview [Varandani 1989]; Ni2+ (slight) [Varandani 1989]; phosphatidic acid [Varandani 1989, Varandani 1978]; Se2+ [Varandani 1989]; Zn2+ [Varandani 1989]; 1,3-Bis(2-chloroethyl)-1-nitrosourea [Biaglow 2000]; arsenite [Biaglow 2000]; Phenylarsine oxide (complete inhibition at 1 mM) [Biaglow 2000]; selenium oxide [Biaglow 2000]
KM in Homo sapiens: 0.01 mM for Insulin [Varandani 1989]; 0.004-0.0078 mM for Insulin [Varandani 1974b]
Specific activity in Homo sapiens: assay methods [Varandani 1989]; 4.1 µmol/min/mg [Morin 1983]; specific activities of different human carcinoma cell lines with different thiol and disulfide substrates [Biaglow 2000]; 0.0035 µmol/min/mg (A549 carcinoma cells, substrates GSH, cystamine or cystine) [Biaglow 2000]; 0.0075 µmol/min/mg (A549 carcinoma cells, substrate dithiothreitol) [Biaglow 2000]; 0.03 µmol/min/mg (A549 carcinoma cells, substrate hydroxyethyl disulfide) [Biaglow 2000]; 0.067 µmol/min/mg (A549 carcinoma cells, substrate lipoate) [Biaglow 2000]
Function in Homo sapiens: malfunction (the truncation mutation (E87X) clearly disrupts the CHCH domain by removing a large portion of the protein from helix 2 onward. The other two mutations, W59C and W66R, are found within the first helix of COA6, where the side chains of each tryptophan face the bulk solvent, suggesting that these residues may facilitate interactions with their client proteins. Overexpression of the wild-type and mutant alleles of COA6 in control and COA6 patient fibroblasts shows that the W66R variant fails to rescue CcO activity. In contrast, expression of the W59C mutant leads to a partial recovery of CcO activity and COX2 levels. It seems that in most cell types residual levels of the partially functional W59C allele are not sufficient to support CcO assembly and mitochondrial respiration because coa6DELTA cells expressing the W59C variant do not exhibit respiratory growth. The human patient with the W59C mutation exhibits a severe CcO deficiency in cardiac tissue) [Soma 2019]; the solution structure of COA6 reveals a coiled-coil-helix-coiled-coil-helix domain typical of redox-active proteins found in the mitochondrial inter-membrane space. COA6 structure analysis by NMR spectroscopy, overview. The conserved tryptophans W59 and W66 are critical for COA6 stability and possibly for their interactions with client proteins [Soma 2019]; physiological function (in eukaryotes, cellular respiration is driven by mitochondrial cytochrome c oxidase (CcO), an enzyme complex that requires copper cofactors for its catalytic activity. Insertion of copper into its catalytically active subunits, including COX2, is a complex process that requires metallochaperones and redox proteins including SCO1, SCO2, and COA6. COA6 is structurally tuned to function as a thiol-disulfide oxidoreductase in copper delivery to mitochondrial cytochrome c oxidase. COA6 can reduce the copper-coordinating disulfides of its client proteins, SCO1 and COX2, allowing for copper binding. Determination of the interaction surfaces and reduction potentials of COA6 and its client proteins provides a mechanism of how metallochaperone and disulfide reductase activities are coordinated to deliver copper to CcO, overview. COA6 function can be bypassed in a reducing environment. Coa6 has a redox as opposed to a metallochaperone function in Cu delivery to Cox2. COA6 acts as a disulfide reductase of SCO and COX2 proteins. COA6 can reduce the disulfides of SCO proteins, generating free sulfhydryl groups. COA6 can also reduce the cysteines of COX2) [Soma 2019]
Localisation in Homo sapiens: endoplasmic reticulum [Frickel 2004]; mitochondrial intermembrane space [Soma 2019]
Source tissue in Homo sapiens: erythrocyte [Varandani 1989]; heart [Varandani 1989, Varandani 1978]; kidney [Varandani 1989, Morris 1988]; leukocyte [Varandani 1989]; liver [Varandani 1989, Morris 1988]; lung [Varandani 1989, Morris 1988]; higher activity in mononuclear cells than in polymorphonuclear cells [Varandani 1989]; pancreas [Varandani 1989]; skin fibroblast [Morin 1983]; insulinoma cell (glutathione-insulin transhydrogenase is present in an inactive state as a divalent metal ion complex that can be activated by EDTA and/or GSH) [Varandani 1974b]; insulinoma cell [Biaglow 2000]; lung (A549 carcinoma) [Biaglow 2000]; mammary gland (MCF7 carcinoma) [Biaglow 2000]; prostate gland (DU145 carcinoma) [Biaglow 2000]; macrophage [Kleemann 2000]
Variants in Homo sapiens: C57S (site-directed mutagenesis, reduced activity) [Kleemann 2000]; C57S/C60S (site-directed mutagenesis, no activity) [Kleemann 2000]; C60S (site-directed mutagenesis, no activity) [Kleemann 2000]; introduction of the patient mutations (W59C/E87X and W66R) into a human-yeast chimera (hyCOA6) that consists of the bulk of the human protein and the N-terminal 24 amino acid residues of yeast Coa6 to facilitate mitochondrial targeting. The respiratory growth of the knockout mutant coa6DELTA cells is restored by the chimeric mutant hyCOA6, but not by either of the tryptophan variants, suggesting that these missense mutations disrupt COA6 function or expression. The hyCOA6W26C mutant is expressed and localizes to mitochondria, while hyCOA6W33R and the truncated protein hyCOA6E54X are undetectable. Overexpression of the wild-type and mutant alleles of COA6 in control and COA6 patient fibroblasts shows that the W66R variant fails to rescue CcO activity. In contrast, expression of the W59C mutant leads to a partial recovery of CcO activity and COX2 levels [Soma 2019]; W59C/E87X (naturally occuring mutation in a human mitochondrial disease patient, mapping onto the COA6 structure. The truncation mutation (E87X) clearly disrupts the CHCH domain by removing a large portion of the protein from helix 2 onward. Mutation W59C is found within the first helix of COA6, where the side chain of the tryptophan faces the bulk solvent. The missense mutation disrupts COA6 function or expression. The patient with the W59C mutation exhibits a severe CcO deficiency in cardiac tissue) [Soma 2019]; W66R (naturally occuring mutation in a human mitochondrial disease patient, mapping onto the COA6 structure. Mutation W66R is found within the first helix of COA6, where the side chain of the tryptophan faces the bulk solvent. The missense mutation disrupts COA6 function or expression) [Soma 2019]
Subunits in Homo sapiens: ? * 12000, SDS-PAGE [Kleemann 2000]; x * 54500, calculation from nucleotide sequence [Frickel 2004]; dimer (dimerization of COA6 is unaffected by its concentration. The residues in helix 3 of COA6 are likely involved in dimerization. Dimerization is not due to inter-disulfide bonding between cysteine residues of each COA6 monomer. COA6 structure analysis, overview) [Soma 2019]
Molecular weight in Homo sapiens: 12000 Da (? * 12000, SDS-PAGE) [Kleemann 2000]; 54500 x * 54500, calculation from nucleotide sequence [Frickel 2004]
Cloning in Homo sapiens: characterization of cDNA for human glutathione-insulin transhydrogenase, amino acid sequence analysis, 94% homology to rat amino acid sequence [Morris 1988]; expression from plasmid in bacterial expression system, amino acid analysis [Kleemann 2000]; recombinant expression of GST-tagged wild-type and mutant enzymes in Escherichia coli strain BL21(DE3). Overexpression of the wild-type and mutant alleles of COA6 in control and COA6 patient fibroblasts [Soma 2019]
Purification in Homo sapiens: recombinant wild-type and mutant enzymes [Kleemann 2000]; recombiant GST-tagged wild-type and mutant enzymes from Escherichia coli strain BL21(DE3) by glutathione affinity chromatography and gel filtration [Soma 2019]
Names used in Homo sapiens: GIT [Varandani 1989, Morris 1988]; the two activities, cleavage and formation of protein-disulfide bonds, present alternate activities of the same enzyme [Varandani 1989, Varandani 1978]; thiol:protein-disulfide oxidoreductase EC 1.8.4.2 and thiol:protein-disulfide isomerase EC 5.3.4.1 are immunological identical [Varandani 1989, Varandani 1978]; protein-disulfide isomerase EC 5.3.4.1 and protein-disulfide oxidoreductase EC 1.8.4.2 are identical and form the glutathione-insulin transhydrogenase [Morris 1988]; ERp57 [Frickel 2004]; C1orf31 [Soma 2019]; COA6 [Soma 2019]

Protein in Chlamydomonas reinhardtii: CHLRE_01g047800v5 (A8HN52), A8I7Q4, CHLRE_12g550400v5 (A8IYH1), A8JHA9 (CHLRE_01g047800v5 (A8HN52): isoform GRX6; A8I7Q4: isoform GRX5; CHLRE_12g550400v5 (A8IYH1): isoform GRX2; A8JHA9: isoform GRX1) [Gao 2010]; A8JH05, A8JHA9 (A8JH05: isoform GRX3, CGFS type enzyme; A8JHA9: isoform GRX1) [Zaffagnini 2008]
Substrates and products in Chlamydomonas reinhardtii: 2 glutathione + insulin disulfide -> glutathione disulfide + insulin [Gao 2010, Zaffagnini 2008]; 2-mercaptoethanol glutathione disulfide + glutathione -> 2-mercaptoethanol disulfide + glutathione disulfide [Gao 2010, Zaffagnini 2008]; dithiothreitol + insulin disulfide -> dithiothreitol disulfide + insulin [Gao 2010, Zaffagnini 2008]; glutathionylated glyceraldehyde-3-phosphate dehydrogenase + glutathione -> glutathione disulfide + glyceraldehyde-3-phosphate dehydrogenase (substrate is glutathionylated A4-GAPDH. A4-GAPDH activity is reversibly inhibited by glutathionylation) [Gao 2010, Zaffagnini 2008]; glutathionylated isocitrate lyase + dithiothreitol -> glutathione dithiothreitol disulfide + isocitrate lyase [Gao 2010]; glutathionylated isocitrate lyase + glutathione -> glutathione disulfide + isocitrate lyase [Gao 2010]; glutathionylated glyceraldehyde-3-phosphate dehydrogenase + reduced GRX3 -> glutathione + glyceraldehyde-3-phosphate dehydrogenase + oxidized GRX3 (substrate is glutathionylated A4-GAPDH. A4-GAPDH activity is reversibly inhibited by glutathionylation) [Zaffagnini 2008]; GRX1is a typical CPYC-type GRX, which is reduced by GSH and exhibits disulfide reductase, dehydroascorbate reductase, and deglutathionylation activities [Zaffagnini 2008]; no substrate: insulin disulfide, 2-mercaptoethanol glutathione disulfide [Zaffagnini 2008]
KM in Chlamydomonas reinhardtii: 0.0009 mM for glutathionylated glyceraldehyde-3-phosphate dehydrogenase (cosubstrate glutathione, S0.5 value, pH not specified in the publication, temperature not specified in the publication) [Gao 2010]; 0.0023 mM for glutathionylated glyceraldehyde-3-phosphate dehydrogenase (cosubstrate glutathione, S0.5 value, pH not specified in the publication, temperature not specified in the publication) [Gao 2010]; 0.0082 mM for glutathionylated isocitrate lyase (cosubstrate dithiothreitol, S0.5 value, pH not specified in the publication, temperature not specified in the publication) [Gao 2010]; 0.012 mM for glutathionylated isocitrate lyase (cosubstrate glutathione, S0.5 value, pH not specified in the publication, temperature not specified in the publication) [Gao 2010]; 0.0164 mM for glutathionylated isocitrate lyase (cosubstrate dithiothreitol, S0.5 value, pH not specified in the publication, temperature not specified in the publication) [Gao 2010]; 0.0265 mM for glutathionylated isocitrate lyase (cosubstrate glutathione, S0.5 value, pH not specified in the publication, temperature not specified in the publication) [Gao 2010]; 0.2 mM for 2-mercaptoethanol glutathione disulfide (pH not specified in the publication, temperature not specified in the publication) [Gao 2010]; 0.34 mM for 2-mercaptoethanol glutathione disulfide (pH not specified in the publication, temperature not specified in the publication) [Gao 2010]; 2.65 mM for glutathione (cosubstrate 2-mercaptoethanol glutathione disulfide, pH not specified in the publication, temperature not specified in the publication) [Gao 2010]; 3.7-5 mM for glutathione (cosubstrate 2-mercaptoethanol glutathione disulfide, pH not specified in the publication, temperature not specified in the publication) [Gao 2010]; 0.00087 mM for glutathionylated glyceraldehyde-3-phosphate dehydrogenase (S0.5 value, pH 7.9, temperature not specified in the publication) [Zaffagnini 2008]; 0.00454 mM for glutathionylated glyceraldehyde-3-phosphate dehydrogenase (S0.5 value, pH 7.9, temperature not specified in the publication) [Zaffagnini 2008]; 2.65 mM for 2-mercaptoethanol glutathione disulfide (pH 7.9, temperature not specified in the publication) [Zaffagnini 2008]
kcat in Chlamydomonas reinhardtii: 7.1 s-1 for 2-mercaptoethanol glutathione disulfide (pH not specified in the publication, temperature not specified in the publication) [Gao 2010]; 26.5 s-1 for glutathione (cosubstrate 2-mercaptoethanol glutathione disulfide, pH not specified in the publication, temperature not specified in the publication) [Gao 2010]; 30.4 s-1 for 2-mercaptoethanol glutathione disulfide (pH not specified in the publication, temperature not specified in the publication) [Gao 2010]; 161 s-1 for glutathione (cosubstrate 2-mercaptoethanol glutathione disulfide, pH not specified in the publication, temperature not specified in the publication) [Gao 2010]; 161.6 s-1 for 2-mercaptoethanol glutathione disulfide (pH 7.9, temperature not specified in the publication) [Zaffagnini 2008]
kcat/KM in Chlamydomonas reinhardtii: 7.1 mM-1 s-1 for glutathione (cosubstrate 2-mercaptoethanol glutathione disulfide, pH not specified in the publication, temperature not specified in the publication) [Gao 2010]; 35 mM-1 s-1 for 2-mercaptoethanol glutathione disulfide (pH not specified in the publication, temperature not specified in the publication) [Gao 2010]; 61 mM-1 s-1 for glutathione (cosubstrate 2-mercaptoethanol glutathione disulfide, pH not specified in the publication, temperature not specified in the publication) [Gao 2010]; 89 mM-1 s-1 for 2-mercaptoethanol glutathione disulfide (pH not specified in the publication, temperature not specified in the publication) [Gao 2010]; 61 mM-1 s-1 for 2-mercaptoethanol glutathione disulfide (pH 7.9, temperature not specified in the publication) [Zaffagnini 2008]
Function in Chlamydomonas reinhardtii: physiological function (isoform GRX5 is not an efficient catalyst of protein deglutathionylation nor exhibits distinct substrate specificities) [Gao 2010]; physiological function (isoform GRX6 is not an efficient catalyst of protein deglutathionylation nor exhibits distinct substrate specificities) [Gao 2010]; physiological function (CGFS-type GRX is not reduced by GSH and has an atypically low redox potential (-323 mV at pH 7.9). GRX3 can be reduced in the light by photoreduced ferredoxin and ferredoxin-thioredoxin reductase) [Zaffagnini 2008]
Localisation in Chlamydomonas reinhardtii: cytosol [Gao 2010, Zaffagnini 2008]; mitochondrion [Gao 2010]; plastid [Gao 2010]; chloroplast [Zaffagnini 2008]
Subunits in Chlamydomonas reinhardtii: dimer (2 * 26000, SDS-PAGE) [Gao 2010]; dimer (2 * 16000, SDS-PAGE) [Gao 2010]; monomer (1 * 12000, SDS-PAGE) [Gao 2010]; formation of an intramolecular disulfide between Cys27 and Cys30 within the CPYC active site of GRX2 [Gao 2010]; GRX5 can form covalent homodimers through intermolecular disulfide bonds [Gao 2010]; GRX6 can form covalent homodimers through intermolecular disulfide bonds [Gao 2010]
Molecular weight in Chlamydomonas reinhardtii: 12000 Da (PAGE) [Gao 2010]; 32000 Da (PAGE) [Gao 2010]; 52000 Da (PAGE) [Gao 2010]
Names used in Chlamydomonas reinhardtii: GRX1 [Gao 2010, Zaffagnini 2008]; GRX2 [Gao 2010]; GRX5 [Gao 2010]; GRX6 [Gao 2010]; GRX3 [Zaffagnini 2008]

Protein in Mus musculus: studied in [Varandani 1989, Kohnert 1974, Ferrier 1977, Roth 1981b]
Natural substrates and products in Mus musculus: GSH + protein disulfide -> GSSG + protein-dithiol (physiological function) [Varandani 1989]; GSH + protein disulfide -> GSSG + protein-dithiol (reductive degradation and assembly of proteins) [Varandani 1989]; GSH + protein disulfide -> GSSG + protein-dithiol (modulation of enzymatic activity from latent to active form and vice versa) [Varandani 1989]; GSH + protein disulfide -> GSSG + protein-dithiol (feedback control via insulin in the liver) [Varandani 1989]; GSH + protein disulfide -> GSSG + protein-dithiol (major contributor to the inactivation of oxytoxin by lactating mammary gland) [Ferrier 1977]; GSH + protein disulfide -> GSSG + protein-dithiol (synthesis of protein disulfide bond) [Roth 1981b]; GSH + protein disulfide -> GSSG + protein-dithiol (enzyme plays a role in formation of intramonomer bonds common to all immunoglobulin molecules) [Roth 1981b]
Substrates and products in Mus musculus: 2,3-dimercaptopropanol + protein disulfide -> 2,3-dimercaptopropanol disulfide + protein-dithiol [Varandani 1989]; cysteamine + protein disulfide -> ? [Varandani 1989]; dihydrolipoic acid + protein disulfide -> ? [Varandani 1989]; GSH + insulin -> GSSG + reduced insulin chain A and B (proinsulin) [Varandani 1989]; GSH + oxytoxin -> ? [Varandani 1989]; GSH + protein disulfide -> GSSG + protein-dithiol [Varandani 1989, Kohnert 1974, Ferrier 1977, Roth 1981b]; GSH + vasopressin -> ? [Varandani 1989]; the two activities, cleavage and formation of protein-disulfide bonds, present alternate activities of the same enzyme [Varandani 1989]; immunoglobulin IgM and IgG [Varandani 1989]; scrambled lysozyme [Varandani 1989]; thiol:protein-disulfide oxidoreductase EC 1.8.4.2 and thiol:protein-disulfide isomerase EC 5.3.4.1 are immunological identical [Varandani 1989]; enzyme also catalyzes reactivation and folding of protein containing incorrectly paired disulfide bond, e.g.: scrambled ribonuclease [Varandani 1989]
Activators (+) in Mus musculus: Chelating agents (e.g. EDTA, EGTA, 8-hydroxyquinoline, 1,10-phenanthroline, activation) [Varandani 1989]; EDTA (and other chelating agents activate) [Varandani 1989]; overview [Varandani 1989]; phosphatidylethanolamine (activates at low concentration) [Varandani 1989]; EDTA (activates) [Roth 1981b]
Inhibitors (-) in Mus musculus: Aprotinin [Varandani 1989]; bacitracin [Varandani 1989]; Ca2+ (slight) [Varandani 1989]; Cu2+ [Varandani 1989]; Hg2+ [Varandani 1989]; lysolecithin [Varandani 1989]; overview [Varandani 1989]; Ni2+ (slight) [Varandani 1989]; phosphatidic acid [Varandani 1989]; Se2+ [Varandani 1989]; Zn2+ [Varandani 1989]
KM in Mus musculus: 0.01 mM for Insulin [Varandani 1989]
Specific activity in Mus musculus: assay methods [Varandani 1989]
Source tissue in Mus musculus: heart [Varandani 1989]; kidney [Varandani 1989]; liver [Varandani 1989]; pancreas [Varandani 1989]; pancreas (pancreatic islets) [Kohnert 1974]; mammary gland [Ferrier 1977]; lymphoid tissue [Roth 1981b]
Molecular weight in Mus musculus: 60000 Da (SDS-PAGE) [Roth 1981b]
pH optimum in Mus musculus: 8 [Roth 1981b]
Stability in Mus musculus: highly susceptible to proteolytic attack [Roth 1981b]
Storage in Mus musculus: 4°C, 90% of the enzyme is converted from its native form with MW 60000 to a fragment of MW 40000-45000 [Roth 1981b]
Names used in Mus musculus: GIT [Varandani 1989, Ferrier 1977]; the two activities, cleavage and formation of protein-disulfide bonds, present alternate activities of the same enzyme [Varandani 1989]; thiol:protein-disulfide oxidoreductase EC 1.8.4.2 and thiol:protein-disulfide isomerase EC 5.3.4.1 are immunological identical [Varandani 1989]; disulphide interchange enzyme [Roth 1981b]

Protein in Escherichia coli: in periplasm: DsbA and DsbB enzymes; different forms of protein thiol:disulfide oxidoreductases with either oxidizing, gene DsbA, reducing, gene DsbB, or isomerising, gene DsbC and DsbD, activity exist in Escherichia coli [Fabianek 2000]; studied in [Loferer 1994, Moessner 2000, Philipps 2002]; thiol-disulfide oxidoreductase like activity from gene DnaJ [Tang 2001]; DsbG gene [Van Straaten 1998]
Reaction and mechanism in Escherichia coli: 2 glutathione + protein-disulfide = glutathione-disulfide + protein-dithiol (C-X-X-C motif in active site for disulfide bonding, either oxidizing, reducing and isomerising activity) [Fabianek 2000, Loferer 1994, Moessner 2000, Tang 2001]; 2 glutathione + protein-disulfide = glutathione-disulfide + protein-dithiol (zinc finger protein with several CXXC motifs) [Tang 2001]
Natural substrates and products in Escherichia coli: GSH + protein disulfide <=> GSSG + protein-dithiol (disulfide bonding step in folding pathway of many periplasmic and outer membrane proteins with structural disulfide bonds) [Fabianek 2000, Loferer 1994]; the enzyme is required for efficient disulfide bond formation in the periplasm [Philipps 2002]
Substrates and products in Escherichia coli: GSH + protein disulfide <=> GSSG + protein-dithiol (very rapid disulfide interchange reaction) [Fabianek 2000]; DsbB protein re-oxidizes the reduced DsbA protein [Fabianek 2000, Loferer 1994]; GSH + protein disulfide <=> GSSG + protein-dithiol (protein disulfide: thioredoxin) [Moessner 2000]; GSH + insulin -> GSSG + reduced insulin chain A and B [Tang 2001]; GSSG + reduced ribonuclease <=> GSH + oxidized ribonuclease [Tang 2001]; dithiothreitol + protein disulfide <=> ? [Van Straaten 1998]; GSH + protein disulfide <=> GSSG + protein-dithiol (protein disulfide: enzyme itself) [Van Straaten 1998]; redox reaction between different Dsn proteins [Van Straaten 1998]
Metals and ions in Escherichia coli: Zn2+ (essential for activity) [Tang 2001]
Inhibitors (-) in Escherichia coli: EDTA (oxidation activity) [Tang 2001]; guanidinium hydrochloride (destroys zinc finger thiols of DnaJ protein) [Tang 2001]; carboxylation of thiol groups abolish reduction activity [Tang 2001]
Specific activity in Escherichia coli: reductase activity after several treatments [Tang 2001]
Localisation in Escherichia coli: membrane (outer cytoplasmic membrane, protein termini localised in the periplasm) [Fabianek 2000]; periplasm (DsbA protein soluble, DsbB protein is membrane intrinsic) [Fabianek 2000]; periplasm [Loferer 1994]; periplasm (DsbG protein) [Van Straaten 1998]
Variants in Escherichia coli: DsbA and DsbB insertion mutants are sensitive to dithiothreitol and benzylpenicillin or Cd2+, Hg2+ and Zn2+, pleitropic phenotype [Fabianek 2000]; H32PY34R/Q35L/F36I/E37Y (active variant) [Philipps 2002]; P31H/H32A/Y34G/Q35L/F36R/E37Y (active variant) [Philipps 2002]; P31H/H32D/Y34S/Q35E/E37S (active variant) [Philipps 2002]; P31H/H32T/Y34A/Q35S/F36T/E37R (inactive variant) [Philipps 2002]; P31K/Y34P/Q35V/F36P/E37T (inactive variant) [Philipps 2002]; P31R/H32G/Y34N/Q35K/F36L/E37A (semi-active variant) [Philipps 2002]; P31R/H32I/Y34F/F36V/E37P (inactive variant) [Philipps 2002]; P31R/H32S/Y34C/Q35T/F36Y/E37R (semi-active variant) [Philipps 2002]; P31Y/H32E/Y34T/Q35A/F36D/E37H (inactive variant) [Philipps 2002]
Subunits in Escherichia coli: monomer (1 * 21100) [Fabianek 2000]; dimer (2 * 41000, SDS-PAGE) [Tang 2001]; ? * 25700, SDS-PAGE [Van Straaten 1998]
Molecular weight in Escherichia coli: 20000 Da (DsbB gene product) [Fabianek 2000]; 21100 Da (DsbA gene product) [Fabianek 2000, Loferer 1994]; 41000 Da (2 * 41000, SDS-PAGE) [Tang 2001]; 25700 Da (? * 25700, SDS-PAGE) [Van Straaten 1998]
Cloning in Escherichia coli: expression in Escherichia coli from plasmid [Tang 2001]; expression from plasmid in Escherichia coli into the periplasm [Van Straaten 1998]; enzyme variants [Philipps 2002]
Purification in Escherichia coli: recombinant enzyme [Tang 2001]; recombinant enzyme from periplasm [Van Straaten 1998]
Application in Escherichia coli: medicine (DsbA protein is a target for treatment of pathogenic bacteria) [Fabianek 2000]
Names used in Escherichia coli: DsbA protein family including periplasmic protein disulfide: thiol oxidoreductases with high homology in amino acid sequences [Fabianek 2000, Loferer 1994]; thiol-disulfide oxidoreductase of the thioredoxin family [Moessner 2000]; thiol-disulfide oxidoreductase [Moessner 2000]; DcbA [Philipps 2002]

References:
[Varandani 1989] Varandani, P.T. Glutathione-insulin transhydrogenase (protein-disulfide interchange enzyme) (1989), Coenzymes and cofactors, Glutathione, Chem. Biochem. Med. Aspects Pt. A (Dolphin D, Poulson R, Avromonic O, eds. ) John Wiley & Sons, New York, 3, 753-765.
[Varandani 1978] Varandani, P.T. Mechanistic and structural aspects of glutathione-insulin transhydogenase (protein-disulfide interchange enzyme) (1978), Dev. Biochem., 1, 29-42.
[Morris 1988] Morris, J.I.; Varandani, P.T. Characterization of a cDNA for human glutathione-insulin transhydrogenase (protein-disulfide isomerase/oxidoreductase) (1988), Biochim. Biophys. Acta, 949, 169-180.
[Kohnert 1974] Kohnert, K.D.; Hahn, H.J.; Zuhlke, H.; Schmidt, S.; Fiedler, H. Breakdown of exogenous insulin by Langerhans islets of the pancreas in vitro (1974), Biochim. Biophys. Acta, 338, 68-77.
[Morin 1983] Morin, J.E.; Dixon, J.E.; Chang, P.P.; Moss, J. Identification of thiol:protein disulfide oxidoreductase activity in cultured human fibroblasts: dependence of enzyme activity on growth conditions (1983), Biochem. Biophys. Res. Commun., 111, 872-877.
[Ferrier 1977] Ferrier, B.M.; Hendrie, J.M.; Cardy, C.A. Glutathione-insulin transhydrogenase activity in pregnant mouse mammary gland: hormonal influences studied in tissue culture (1977), Can. J. Biochem., 55, 340-345.
[Roth 1981b] Roth, R.A.; Koshland, M.E. Role of disulfide interchange enzyme in immunoglobulin synthesis (1981), Biochemistry, 20, 6594-6599.
[Varandani 1974b] Varandani, P.T. Insulin degradation in insulinoma: evidence for the occurrence of an inactive form of glutathione-insulin transhydrogenase and for the absence of insulin A and B chains degrading protease(s) (1974), Biochem. Biophys. Res. Commun., 60, 1119-1126.
[Fabianek 2000] Fabianek, R.A.; Hennecke, H.; Thony-Meyer, L. Periplasmic protein thiol:disulfide oxidoreductases of Escherichia coli (2000), FEMS Microbiol. Rev., 24, 303-316.
[Biaglow 2000] Biaglow, J.E.; Donahue, J.; Tuttle, S.; Held, K.; Chrestensen, C.; Mieyal, J. A method for measuring disulfide reduction by cultured mammalian cells: relative contributions of glutathione-dependent and glutathione-independent mechanisms (2000), Anal. Biochem., 281, 77-86.
[Loferer 1994] Loferer, H.; Hennecke, H. Protein disulfide oxidoreductases in bacteria (1994), Trends Biochem. Sci., 19, 169-171.
[Moessner 2000] Moessner, E.; Iwai, H.; Glockshuber, R. Influence of the pKa value of the buried, active-site cysteine on the redox properties of thioredoxin-like oxidoreductases (2000), FEBS Lett., 477, 21-26.
[Tang 2001] Tang, W.; Wang, C.C. Zinc fingers and thiol-disulfide oxidoreductase activities of chaperone DnaJ (2001), Biochemistry, 40, 14985-14994.
[Van Straaten 1998] Van Straaten, M.; Missiakas, D.; Raina, S.; Darby, N.J. The functional properties of DsbG, a thiol-disulfide oxidoreductase from the periplasm of Escherichia coli (1998), FEBS Lett., 428, 255-258.
[Kleemann 2000] Kleemann, R.; Rorsman, H.; Rosengren, E.; Mischke, R.; Mai, N.T.; Bernhagen, J. Dissection of the enzymatic and immunologic functions of macrophage migration inhibitory factor. Full immunologic activity of N-terminally truncated mutants (2000), Eur. J. Biochem., 267, 7183-7192.
[Philipps 2002] Philipps, B.; Glockshuber, R. Randomization of the entire active-site helix alpha 1 of the thiol-disulfide oxidoreductase DsbA from Escherichia coli (2002), J. Biol. Chem., 277, 43050-43057.
[Frickel 2004] Frickel, E.M.; Frei, P.; Bouvier, M.; Stafford, W.F.; Helenius, A.; Glockshuber, R.; Ellgaard, L. ERp57 is a multifunctional thiol-disulfide oxidoreductase (2004), J. Biol. Chem., 279, 18277-18287.
[Gao 2010] Gao, X.-H.; Zaffagnini, M.; Bedhomme, M.; Michelet, L.; Cassier-Chauvat, C.; Decottignies, P.; Lemaire, S.D. Biochemical characterization of glutaredoxins from Chlamydomonas reinhardtii kinetics and specificity in deglutathionylation reactions (2010), FEBS Lett., 584, 2242-2248 .
[Zaffagnini 2008] Zaffagnini, M.; Michelet, L.; Massot, V.; Trost, P.; Lemaire, S.D. Biochemical characterization of glutaredoxins from Chlamydomonas reinhardtii reveals the unique properties of a chloroplastic CGFS-type glutaredoxin (2008), J. Biol. Chem., 283, 8868-8876 .
[Soma 2019] Soma, S.; Morgada, M.N.; Naik, M.T.; Boulet, A.; Roesler, A.A.; Dziuba, N.; Ghosh, A.; Yu, Q.; Lindahl, P.A.; Ames, J.B.; Leary, S.C.; Vila, A.J.; Gohil, V.M. COA6 is structurally tuned to function as a thiol-disulfide oxidoreductase in copper delivery to mitochondrial cytochrome c oxidase (2019), Cell Rep., 29, 4114-4126.e5 .